Operon: ligB
Organism: Escherichia coli K-12 MG1655
Source: RegulonDB 14.5
Location: 3819488-3821170, reverse strand
Promoter sequences: the transcription start is the capital letter

Genes in order:
1. ligB (b3647): DNA ligase B

Transcription units:
- ligB; repressed by Nac. Weak evidence.
